Protein: krp1
Species: Schizosaccharomyces pombe
Database: Gene Ontology annotations (PomBase)
Regulator gene: SPAC22E12.09c, kexin

Targets (2):
- krp1 (SPAC22E12.09c), kexin: target of serine-type endopeptidase activity, direct assay, during or as part of protein processing, PMID 10931354; target of serine-type endopeptidase activity, direct assay, PMID 11115118; target of serine-type endopeptidase activity, direct assay, during or as part of protein processing, PMID 9388669; target of serine-type endopeptidase activity, mutant phenotype, during or as part of protein processing, PMID 9418887
- map2 (SPCC1795.06), P-factor pheromone Map2: target of serine-type endopeptidase activity, direct assay, during or as part of conjugation with cellular fusion, PMID 7813430
